Caption: (A) The conical model for Notch pathway activation, where membrane bound ligands such as Jagged-1 activates Notch signaling in contacting cells.(B) Schematic summarizing our proposed model for paracrine activation of the Notch pathway in CRC cells. ADAM17 cleaves membrane bound Jagged-1 on ECs, releasing an N-terminal soluble fragment that binds, and activates, Notch on CRC cells.
Paper: Endothelial Cells Promote the Colorectal Cancer Stem Cell Phenotype Through a Soluble Form of Jagged-1. Jia Lu, et al. Cancer Cell. ;23(2):171-185. PMC3574187, F8
Pathway figure: Endothelial Cells Promote the Colorectal Cancer Stem Cell Phenotype Through a Soluble Form of Jagged-1
